microRNA: hsa-miR-4775
Species: Homo sapiens
Database: miRTarBase
Content: experimentally tested microRNA to target interactions; genes are those of the organism named

Repressed targets with strong evidence (1):
- SMAD7 (SMAD family member 7): Luciferase reporter assay, qRT-PCR, Western blot; PMID 28095858

Weak evidence from HITS-CLIP, PMID 19536157 (28):
ZNF264, VKORC1L1, NCKAP1, LMBRD2, MUC20, CHORDC1, ARPC2, GPR155, FHL2, WTIP, NMNAT1, LAPTM4B, SYT13, PEX11A, MSH3, MAPK14, ZNF71, SPN, TIMM29, AMOTL2, SGIP1, KIAA1958, DKK3, PYROXD1, ZNF260,
SNED1, SMIM14, PALLD

Weak evidence from HITS-CLIP, PMID 21572407 (1):
APOL4

Weak evidence from HITS-CLIP, PMID 23313552 (21):
C21orf58, CHRNB1, ERVV-1, GSR, KIAA1614, LINC00632, MOGAT1, NEO1, NHLRC2, NPR1, NQO2, QNG1, RHOH, SELENOI, SLC66A1, SMNDC1, TK1, TM4SF1, TTC38, WASL, WDR59

Weak evidence from HITS-CLIP, PMID 23824327 (63):
KCNT2 ZNF383 ATF7IP2 AEBP2 CTU1 TSHZ2 GMEB1 KIAA0930 NECTIN4 PRR15L SLC35F6 NFRKB KREMEN1 CTNNBL1 PPIL2 SPPL3 RAB10 TMEM33 POLR3A BBX FMC1-LUC7L2 YIPF4 ODR4 PDE4C PRKD2
PLA2G7 WNK1 PIGM USP37 PPP2R1A OGFOD3 HYPK ADAMTS4 EPGN OIP5 SSPN OR9Q1 FAM8A1 GRIK4 FSD2 GNG12 SLC35E4 TENT4A SLC25A4 IREB2 LUC7L2 PCYOX1 TRIM38 PCDH11Y SH3KBP1
SLC71A1 ZBTB7A THG1L RHOBTB3 RWDD1 PLEKHA2 TEAD3 SMU1 PCDH11X GRAP2 ZNF573 MXI1 RAB9B

Weak evidence from HITS-CLIP, PMID 27418678 (16):
- NUCB1 (nucleobindin 1)
- DSN1 (DSN1 component of MIS12 kinetochore complex)
- ZNF276 (zinc finger protein 276)
- LILRB1 (leukocyte immunoglobulin like receptor B1)
- UGGT1 (UDP-glucose glycoprotein glucosyltransferase 1)
- H2BC8 (H2B clustered histone 8)
- RASA4 (RAS p21 protein activator 4)
- GSKIP (GSK3B interacting protein)
- POU2F1 (POU class 2 homeobox 1)
- EPB42 (erythrocyte membrane protein band 4.2)
- ACOT2 (acyl-CoA thioesterase 2)
- MIXL1 (Mix paired-like homeobox)
- MTCL3 (MTCL family member 3)
- WAC (WW domain containing adaptor with coiled-coil)
- INTU (inturned planar cell polarity protein)
- LETMD1 (LETM1 domain containing 1)

Weak evidence from HITS-CLIP, PMID 28735896 (2):
- GNAQ (G protein subunit alpha q)
- FANCF (FA complementation group F)

Weak evidence from PAR-CLIP, PMID 20371350 (24):
- ALG10B (ALG10 alpha-1,2-glucosyltransferase B)
- HUWE1 (HECT, UBA and WWE domain containing E3 ubiquitin protein ligase 1)
- LIMA1 (LIM domain and actin binding 1)
- LZIC (leucine zipper and CTNNBIP1 domain containing)
- MRPL19 (mitochondrial ribosomal protein L19)
- MYADM (myeloid associated differentiation marker)
- NHS (NHS actin remodeling regulator)
- NSD2 (nuclear receptor binding SET domain protein 2)
- PAXBP1 (PAX3 and PAX7 binding protein 1)
- PBOV1 (prostate and breast cancer overexpressed 1)
- PPWD1 (peptidylprolyl isomerase domain and WD repeat containing 1)
- PTBP2 (polypyrimidine tract binding protein 2)
- RACGAP1 (Rac GTPase activating protein 1)
- RDH11 (retinol dehydrogenase 11)
- RORA (RAR related orphan receptor A)
- SMIM9 (small integral membrane protein 9)
- SRSF10 (serine and arginine rich splicing factor 10)
- SVIP (small VCP interacting protein)
- TMEM120B (transmembrane protein 120B)
- TNFSF14 (TNF superfamily member 14)
- UBN2 (ubinuclein 2)
- VCF1 (VCP nuclear cofactor family member 1)
- WTAP (WT1 associated protein)
- YWHAE (tyrosine 3-monooxygenase/tryptophan 5-monooxygenase activation protein epsilon)

Weak evidence from PAR-CLIP, PMID 21572407 (22):
- CDC50A (cell division cycle 50 P4-ATPase accessory subunit A)
- CRAMP1 (cramped chromatin regulator 1)
- CTTNBP2NL (CTTNBP2 N-terminal like)
- DCTPP1 (dCTP pyrophosphatase 1)
- DYRK2 (dual specificity tyrosine phosphorylation regulated kinase 2)
- EPHA7 (EPH receptor A7)
- HOXA10 (homeobox A10)
- IL7R (interleukin 7 receptor)
- JCAD (junctional cadherin 5 associated)
- MED10 (mediator complex subunit 10)
- PARP1 (poly(ADP-ribose) polymerase 1)
- PTP4A1 (protein tyrosine phosphatase 4A1)
- SEC23B (SEC23 homolog B, COPII component)
- SIAH2 (siah E3 ubiquitin protein ligase 2)
- SLC67A2 (solute carrier family 67 member 2)
- SLC8A1 (solute carrier family 8 member A1)
- TBX18 (T-box transcription factor 18)
- TNFRSF11A (TNF receptor superfamily member 11a)
- TRUB1 (TruB pseudouridine synthase family member 1)
- TUB (TUB bipartite transcription factor)
- TVP23C (trans-golgi network vesicle protein 23 homolog C)
- ZNF507 (zinc finger protein 507)

Weak evidence from PAR-CLIP, PMID 22012620 (27):
ANP32E, DCAF16, DNAJC10, EPB41L1, FBLN2, HABP4, KLF12, KRABD4, KRTAP13-2, MALT1, MAPK8, MBNL1, MED13, METTL8, NUP58, PIWIL2, PLCL1, RAB13, SKP1, SLC38A9, SPIC, SPRY4, TCN2, TMEM67, TNPO1,
TTR, ZFP14

Weak evidence from PAR-CLIP, PMID 22100165 (10):
KIF1C, CISD2, NUP205, AGTPBP1, NCALD, TM6SF1, SLC7A14, DENND4C, ZFP37, RABGEF1

Weak evidence from PAR-CLIP, PMID 23446348 (53):
ABHD15, ALOX5AP, CACNG1, CASP10, CCL5, CENPQ, CEP170, CFAP418, CTSB, DIPK2B, DMXL1, FAM120AOS, FAM161B, FARSB, FBXL13, GDPGP1, GGCX, GLO1, GPATCH11, GPN2, GPR141, ITPRIPL1, KHSRP, LRRC58, LYRM7,
MANEAL, MON1B, MRPS10, NDUFV3, NFIB, NOA1, NOM1, NPFFR1, NRIP2, NUP42, PGPEP1, PHC3, PIGP, PNPLA3, PPARGC1A, RAB3B, SLC24A2, SLC25A32, SLC25A45, SSBP2, TET2, THAP8, TRIM72, TTC9, VHLL,
ZMIZ2, ZNF366, ZNF519

Weak evidence from PAR-CLIP, PMID 23592263 (16):
- AGPAT5 (1-acylglycerol-3-phosphate O-acyltransferase 5)
- AHR (aryl hydrocarbon receptor)
- CIAO2A (cytosolic iron-sulfur assembly component 2A)
- DDAH1 (dimethylarginine dimethylaminohydrolase 1)
- DDIT4 (DNA damage inducible transcript 4)
- GSE1 (Gse1 coiled-coil protein)
- MAP2K6 (mitogen-activated protein kinase kinase 6)
- PMAIP1 (phorbol-12-myristate-13-acetate-induced protein 1)
- RAD51 (RAD51 recombinase)
- RNF141 (ring finger protein 141)
- SGMS1 (sphingomyelin synthase 1)
- SOCS7 (suppressor of cytokine signaling 7)
- SPNS1 (SPNS lysolipid transporter 1, lysophospholipid)
- TMOD3 (tropomodulin 3)
- UHMK1 (U2AF homology motif kinase 1)
- ZDHHC20 (zDHHC palmitoyltransferase 20)

Weak evidence from PAR-CLIP, PMID 24398324 (3):
HNRNPF SCARB2 VPS4A

Weak evidence from PAR-CLIP, PMID 26701625 (4):
- PRRC2B (proline rich coiled-coil 2B)
- CHDH (choline dehydrogenase)
- RTN3 (reticulon 3)
- HMGA2 (high mobility group AT-hook 2)

Weak evidence from PAR-CLIP, PMID 27292025 (6):
MAGEA3 MAGEA6 MAP3K5 MRPL50 RAP2C RIMS4
